Extracellular exchange in Escherichia coli 55989
Subsystem of iEC55989_1330, a genome-scale metabolic model of Escherichia coli 55989. It holds 384 reactions.

Boundary reactions, extracellular space, leaves the system: (S)-Propane-1,2-diol; L-Carnitine; D-Carnitine; Cytosine; Cu+; Hydrogen cyanide; Cyanate; D-Cysteine; L-Cysteine; Cytidine; Deoxyadenosine; DAMP; Decanoate (n-C10:0); DCMP; Deoxycytidine; Dodecanoate (n-C12:0); DGMP; Deoxyguanosine; (R)-Propane-1,2-diol; Fe(III)dicitrate; Ferric 2,3-dihydroxybenzoylserine; Fe(III)hydroxamate; Fe(III)hydoxamate, unloaded; Ferrichrome; Ferrichrome minus Fe(III); Fe-enterobactin; Generic ferrioxamine-Fe-III; Ferroxamine minus Fe(3); Formate; D-Fructose; Fructoselysine; D-Fructuronate; L-Fucose; Fumarate; Fusidic acid; D-Glucose 1-phosphate; Dihydroxyacetone; DIMP C10H12N4O7P; Deoxyinosine; Dimethyl sulfide; Dimethyl sulfoxide; Dopamine; Doxorubicin; DTMP; DUMP; Deoxyuridine; (enterobacterial common antigen)x4 core oligosaccharide lipid A; Phosphoethanolamine KDO(2)-lipid (A); Enterochelin; Ethanolamine; Ethanesulfonate; Sn-Glycero-3-phosphocholine; Sn-Glycero-3-phosphoethanolamine; Glycerophosphoglycerol; Sn-Glycero-3-phospho-1-inositol; Glycerophosphoserine; Ethanol; D-Fructose 6-phosphate; D-Glucose 6-phosphate; 1,4-alpha-D-glucan; D-Galactose; Beta D-Galactose; Alpha-D-Galactose 1-phosphate; D-Galactarate; Formaldehyde; D-Lactate; D-Galactonate; L-Galactonate; Galactitol; D-Galacturonate; L-Lactate; Lactose; D-Glucosamine; L-Leucine; D-Glucosamine 6-phosphate; 1,5-Diaminopentane; Gamma-butyrobetaine; GDP; KDO(2)-lipid (A); Cold adapted KDO(2)-lipid (A); Lipoate; L-Lysine; D-Gluconate; 2',3'-Cyclic AMP; D-Glucarate; D-Glucuronate; L-Lyxose; D-Malate; L-Malate; Maltose; Maltohexaose; D-Glucuronate 1-phosphate; L-Glutamine; L-Glutamate; Maltopentaose; Glycine; 2',3'-Cyclic CMP; D-Glyceraldehyde; Glycine betaine; Maltotriose; Maltotetraose; D-Mannose; D-Mannose 6-phosphate; 2(alpha-D-Mannosyl)-D-glycerate; Glycerol; (R)-Glycerate; Glycerol 2-phosphate; Glycerol 3-phosphate; Glycolate; GMP; Melibiose; Methanol; D-Methionine; Guanosine; L-Methionine; 2',3'-Cyclic GMP; L-methionine-R-sulfoxide; L-Methionine Sulfoxide; Oxidized glutathione; Reduced glutathione; GTP; Minocycline; Guanine; 2',3'-Cyclic UMP; Myo-Inositol hexakisphosphate; S-Methyl-L-methionine; Hydrogen; 2,3-diaminopropionate; Hydrogen peroxide; D-Mannitol; Hydrogen sulfide; Hepta-acylated core oligosaccharide lipid A (E. coli); Meso-2,6-Diaminoheptanedioate; Methanesulfonate; Nitrous oxide; Nicotinate; Hepta-acylated KDO(2)-lipid (A); Hexadecanoate (n-C16:0); Hexadecenoate (n-C16:1); Mercury charged 2; L-Histidine; L-Homoserine; Hexanoate (n-C6:0); NMN; Hypoxanthine; 2-Dehydro-3-deoxy-D-gluconate; L-Idonate; L-Isoleucine; IMP; Nitric oxide.

Boundary reactions, extracellular space, leaves the system: Nitrite; Nitrate; Novobiocin; (O16 antigen)x4 core oligosaccharide lipid A; Indole; Myo-Inositol; 3,4-Dihydroxyphenylacetaldehyde; Superoxide anion; Octadecanoate (n-C18:0); Inosine; Isethionic acid; KDO(2)-lipid IV(A); Octadecenoate (n-C18:1); Octanoate (n-C8:0); 3 AMP; Ornithine; Orotate; Phenylacetaldehyde; Phenethylamine; L-Phenylalanine; Protoheme; Sulfur dioxide; Sulfite; Spermidine; Succinate; Sucrose; (R)-Pantothenate; Sulfoacetate; D-tartrate; Propionate (n-C3:0); 3 CMP; Propanal; Phenylpropanoate; L-tartrate; Taurine; Thiocyanate; Phosphonate; L-Proline; Thiamin; L-Threonine; L-Prolinylglycine; Psicoselysine; L-Threonine O-3-phosphate; Guanosine 3 phosphate; Thymine; O-Phospho-L-serine; Putrescine; Pyridoxamine; Thymidine; 3-hydroxycinnamic acid; Trimethylamine; Trimethylamine N-oxide; Trehalose; Pyridoxal; Pyridoxine; Pyruvate; Quinate; Alpha-D-Ribose 5-phosphate; Rifampin; D-Ribose; L-Tryptophan; Thiosulfate; Tetradecanoate (n-C14:0); L-Rhamnose; 3-Hydroxypropanoate; D-Sorbitol; D-Serine; L-Serine; Tetradecenoate (n-C14:1); Tetracycline; Tyramine; L-Tyrosine; Phosphotyrosine; Shikimate; UDP-N-acetyl-D-glucosamine; 3-(3-hydroxy-phenyl)propionate; UDP-N-acetyl-D-galactosamine; UDPglucose; UDPgalactose; 3 UMP; UDP-D-glucuronate; UMP; Uracil; Urea; Uridine; L-Valine; Xanthine; Xanthosine 5'-phosphate; Xanthosine; D-Xylose; 4-Aminobutanoate; 4-Hydroxyphenylacetaldehyde; L-Xylulose; 5-Dehydro-D-gluconate; 5-Methylthio-D-ribose; L-alanine-D-glutamate; L-alanine-D-glutamate-meso-2,6-diaminoheptanedioate; L-alanine-D-glutamate-meso-2,6-diaminoheptanedioate-D-alanine; L-alanine-L-glutamate; Acetate; Acetoacetate; Acetaldehyde; N-Acetyl-D-galactosamine; N-Acetyl-D-galactosamine 1-phosphate; N-Acetyl-D-glucosamine; N-Acetyl-D-glucosamine 1-phosphate; N-Acetyl-D-mannosamine; N-Acetylmuramate; N-Acetylneuraminate; 4-Amino-4-deoxy-L-arabinose modified core oligosaccharide lipid A; O-Acetyl-L-serine; Adenine; Adenosine; Adenosylcobalamin; Silver; Agmatine; 2-Oxoglutarate; Beta-Alanine; D-Alanine; L-Alanine; D-Alanyl-D-alanine; D-Allose; Allantoin; AMP; N-Acetyl-D-glucosamine(anhydrous)N-Acetylmuramic acid; L-Arabinose; Arbutin; Aerobactin minus Fe3; Aerobactin; L-Arginine; L-Ascorbate; L-Asparagine; Arsenite; L-Aspartate; Biotin; Butyrate (n-C4:0); Butanesulfonate; Cobinamide; Cadmium; Cys Gly; Choline; N,N'-diacetylchitobiose; Citrate; Chloramphenicol; CMP; Core oligosaccharide lipid A; Core oligosaccharide lipid A diphosphate; Coprogen; Coprogen unloaded (no Fe(III)); 4-Hydroxyphenylacetate.

Boundary reactions, extracellular space, leaves the system: 4-Aminobenzoate; D-Tagatose; Oxaloacetate; Salmochelin-S2-Fe-III; Cis-Aconitate; L Cystine; 2-3-dihydroxybenzoylserine trimer-Fe-III; Ferrioxamine-B; Tricarballylate; Trithionate; 4-Hydroxy-L-threonine; Deoxyribose; Ferrioxamine-E-fe; Ferrioxamine-E; Phosphoenolpyruvate; Ferrioxamine-B-fe; Salmochelin-S4-Fe-III; D-Glycerate 2-phosphate; 2-3-dihydroxybenzoylserine trimer; Tetrathionate; Salmochelin-S4; Formamide; Membrane LPS mixture; Salmochelin-SX; 2-Aminoethylphosphonate; Undecaprenyl diphosphate galactose-rhamnose-mannose-abequose; Isocitrate; Ferrioxamine-G-fe; O-antigen-x20-core-oligosaccharide-lipid-A; Undecaprenyl diphosphate galactose-rhamnose-mannose-abequose-acetyl; L-gulonate; Residual-atoms-of-reaction-DMBZIDSYN; Ferrioxamine-G; Salmochelin-S2; N Ribosylnicotinamide; Aminoimidazole-riboside; 1-deoxy-D-xylulose; 3-Phospho-D-glycerate; Diacetyl C4H6O2; Cellobiose; R R 2 3 Butanediol C4H10O2; 4 Hydroxyphenylacetic acid; Ribitol; Benzoate; 1,3-Propanediol; D-Arabitol; 3 Nitrotyramine; 6 Aminopenicillanic acid; Iron; KO-KDO-LIPID A; Penicillin G; Phenylacetic acid; 3 Hydroxyphenylacetic acid; Salicin; D Galactosamine; Raffinose; O6 antigen x4 core oligosaccharide lipid A; D Arabinose.

Boundary reactions, extracellular space, both ways: Copper; Fe2+; Iron (Fe3+); D-Glucose; Magnesium; H+; H2O; Manganese; Molybdate; Sodium; Ammonium; Nickel; O2; Potassium; Sulfate; Phosphate; Selenate; Tungstate; Selenite; Zinc; Calcium; Cob(I)alamin; Chloride; CO2; Co2+.

Boundary reactions, extracellular space, closed by default: Chitobiose.